Pathway: N-acetylneuraminate degradation
Organism: Bacteroides fragilis (strain ATCC 25285 / DSM 2151 / CCUG 4856 / JCM 11019 / LMG 10263 / NCTC 9343 / Onslow / VPI 2553 / EN-2)

Class: Amino-sugar metabolism

Sub-pathway: D-fructose 6-phosphate from N-acetylneuraminate
Step 5 of 5: Glucosamine-6-phosphate deaminase, gene nagB (BF0905), UniProt Q5LGU0, EC 3.5.99.6
  alpha-D-glucosamine 6-phosphate + H2O = beta-D-fructose 6-phosphate + NH4(+) [RHEA:12172]
  Regulation: Allosterically activated by N-acetylglucosamine 6-phosphate (GlcNAc6P).
  Function: Catalyzes the reversible isomerization-deamination of glucosamine 6-phosphate (GlcN6P) to form fructose 6-phosphate (Fru6P) and ammonium ion.
  Evidence for the pathway: by sequence model
